Complex: Thrombin-Thrombomodulin complex
Organism: Homo sapiens
Complex Portal accession: CPX-6223
Also called: Coagulation factor IIa-THBD complex; FII-THBD complex; Coagulation factor F2-THBD complex; FIIa-THBD complex; Thrombin-TM complex
Assembly: Heterotrimer

A serine-type endopeptidase complex of the common blood coagulation pathway. Cleaves vitamin K-dependent protein C (P04070) by limited proteolysis to form activated protein C (APC, CPX-6224). APC negatively regulates blood coagulation by inactivating factors Va (CPX-6216) and VIIIa (CPX-929).

Gene Ontology: negative regulation of blood coagulation (GO:0030195); calcium ion binding (GO:0005509); serine-type endopeptidase complex (GO:1905370); zymogen activation (GO:0031638); blood coagulation, common pathway (GO:0072377); serine-type endopeptidase activity (GO:0004252); proteolysis (GO:0006508)

Components:
- the complex alpha-thrombin complex (CPX-6222), 1 copy
- THBD (Thrombomodulin, UniProt P07204), 1 copy

All protein subunits: F2, THBD
Disease: Congenital factor II deficiency [MONDO:0013361]: an inherited bleeding disorder due to reduced activity of factor II (FII, prothrombin) and characterized by mucocutaneous bleeding symptoms.; Ischemic stroke [HP:0002140]: acute neurologic event leading to death of neural tissue of the brain and resulting in loss of motor, sensory and/or cognitive function. Resulting from vascular occlusion, it is considered to be a highly complex disease consisting of a group of heterogeneous disorders with multiple genetic and environmental risk factors.; Thrombophilia [EFO:0009315]: a condition characterized by an abnormally high level of thrombi. Causes include thrombotic thrombocytopenic purpura, disseminated intravascular coagulation, bone marrow disorders, and antiphospholipid antibody syndrome.; Habitual abortion [EFO:1000954]: three or more consecutive spontaneous abortions.; Atypical hemolytic-uremic syndrome with thrombomodulin anomaly (aHUS) [MONDO:0013044]: is a thrombotic microangiopathy characterized by mechanical hemolytic anemia, thrombocytopenia, and renal dysfunction.
EC: 3.4.21.5
Reactome: R-HSA-141038
PDB structures: 3gis, 1dx5, 1hlt
Evidence: physical interaction evidence used in manual assertion (ECO:0000353); intact:EBI-941421
References: PMID 14691232, PMID 12524220